1-O-Methyl-myo-inositol (cpd02296) in ModelSEED biochemistry

formula C7H14O6, charge 0, mass 194.0; SMILES CO[C@@H]1[C@H](O)[C@H](O)[C@@H](O)[C@H](O)[C@H]1O; InChIKey DSCFFEYYQKSRSV-AGZHHQKVSA-N

Synonyms: (-)-bornesitol; (1R,2R,3S,4S,5R,6S)-6-methoxycyclohexane-1,2,3,4,5-pentol; 1D-1-O-methyl-myo-inositol; 1D-1-O-Methyl-myo-inositol; D-(-)-bornesitol; D-bornesitol; bornesitol

KEGG C03659; MetaCyc 1-METHYL-MYO-INOSITOL; ChEBI 18427

Formed in:
- S-Adenosyl-L-methionine + L-Inositol <=> S-Adenosyl-homocysteine + H+ + 1-O-Methyl-myo-inositol (rxn00884, EC 2.1.1.40)
Consumed in:
- 1-O-Methyl-myo-inositol <=> (-)-Quebrachitol (rxn59421)